cytidylyl molybdenum cofactor sulfurylation

Organisms with evidence: not recorded in this copy
Source: MetaCyc

Identifier: PWY-8165
Synonyms: sulfo-cytidylyl molybdopterin cofactor biosynthesis; MCD sulfulylation
Pathway class: Molybdenum-Containing Cofactor Biosynthesis
Linked pathways: MoO2-molybdopterin cofactor -> molybdopterin biosynthesis
Expected taxonomic range: Bacteria; Archaea

Reactions in order:
1. cytidylyl molybdenum cofactor (dioxo) + a cytidylyl molybdenum cofactor chaperone => a [cytidylyl molybdenum cofactor chaperone]-cytidylyl molybdenum cofactor (RXN-21561)
   enzyme: molybdenum cofactor insertion chaperone XdhC, gene not recorded
2. L-cysteine + a [cytidylyl molybdenum cofactor chaperone]-cytidylyl molybdenum cofactor + a reduced unknown electron carrier => L-alanine + a [cytidylyl molybdenum cofactor chaperone]-cytidylyl molybdenum cofactor (sulfo-dioxo) + H2O + an oxidized unknown electron carrier (EC 2.8.1.7; RXN-21560)
   enzyme: cytidylyl molybdenum cofactor sulfurtransferase, gene not recorded
